FNBP1L (formin binding protein 1-like)
Signalling relations curated in SPIKE. Organism: Homo sapiens.

- Interacts with: ACP1 (IP) [PMID 16169070]; USP13 (IP) [PMID 16169070]; SGSM2 (IP) [PMID 16169070]